Pathway: L-cysteine biosynthesis
Organism: Dictyostelium discoideum (Social amoeba)

Class: Amino-acid biosynthesis

Sub-pathway: L-cysteine from L-homocysteine and L-serine
Step 1 of 2: Cystathionine beta-synthase, gene cysB, UniProt P46794, EC 4.2.1.22
  L-homocysteine + L-serine = L,L-cystathionine + H2O [RHEA:10112]
  Cofactors: pyridoxal 5'-phosphate
Step 2 of 2: Cystathionine gamma-lyase, gene cysA, UniProt Q55DV9, EC 4.4.1.1, 4.4.1.2
  L,L-cystathionine + H2O => 2-oxobutanoate + L-cysteine + NH4(+) [RHEA:14005]
  L-cysteine + H2O => hydrogen sulfide + pyruvate + NH4(+) + H(+) [RHEA:24931]
  L-homocysteine + H2O => 2-oxobutanoate + hydrogen sulfide + NH4(+) + H(+) [RHEA:14501]
  L-homoserine => 2-oxobutanoate + NH4(+) [RHEA:24923]
  Cofactors: pyridoxal 5'-phosphate
  Location: Cytoplasm
  Evidence for the pathway: by similarity

Sub-pathway: L-cysteine from L-serine
Step 2 of 2: Cysteine synthase, gene cysK, UniProt Q54CN7, EC 2.5.1.47
  O-acetyl-L-serine + hydrogen sulfide = L-cysteine + acetate [RHEA:14829]
  Cofactors: pyridoxal 5'-phosphate
